# Aminobenzoate Degradation (PW000757)

Organism: Escherichia coli K-12 MG1655
Source: ECMDB

## Proteins
Acetate CoA-transferase subunit alpha (atoD, b2221, P76458); Acetate CoA-transferase subunit beta (atoA, b2222, P76459); Acylphosphatase (yccX, b0968, P0AB65); Alkaline phosphatase (phoA, b0383, P00634); Periplasmic AppA protein (appA, b0980, P07102); Probable enoyl-CoA hydratase paaF (paaF, b1393, P76082); predicted 2Fe-2S cluster-containing protein (yeaW, b1802, P0ABR7)

## Metabolites
3-Hydroxy-5-oxohexanoate; 3-Hydroxy-5-oxohexanoyl-CoA; 4-Nitrophenol; 4-nitrophenylphosphate; Acetic acid; Acetyl-CoA; Benzoyl phosphate; Crotonoyl-CoA; Phosphate; Pyrocatechol; Water

## Reactions of these enzymes among the pathway's metabolites
1. Acetyl-CoA + 3-Hydroxy-5-oxohexanoate => Acetic acid + 3-Hydroxy-5-oxohexanoyl-CoA; enzyme: Acetate CoA-transferase subunit alpha (atoD), Acetate CoA-transferase subunit beta (atoA)
2. Water + 4-nitrophenylphosphate => Phosphate + 4-Nitrophenol; enzyme: Alkaline phosphatase (phoA), Periplasmic AppA protein (appA)